Organism: Hyphomonas neptunium (strain ATCC 15444)

Member: Formate--tetrahydrofolate ligase, gene fhs (HNE_3316), UniProt Q0BX04, EC 6.3.4.3
  (6S)-5,6,7,8-tetrahydrofolate + formate + ATP = (6R)-10-formyltetrahydrofolate + ADP + phosphate [RHEA:20221]
  Evidence for the pathway: by sequence model
Member: Bifunctional protein FolD, gene folD (HNE_3253), UniProt Q0BX67, EC 1.5.1.5, 3.5.4.9
  (6R)-5,10-methylene-5,6,7,8-tetrahydrofolate + NADP(+) = (6R)-5,10-methenyltetrahydrofolate + NADPH [RHEA:22812]
  (6R)-5,10-methenyltetrahydrofolate + H2O = (6R)-10-formyltetrahydrofolate + H(+) [RHEA:23700]
  Function: Catalyzes the oxidation of 5,10-methylenetetrahydrofolate to 5,10-methenyltetrahydrofolate and then the hydrolysis of 5,10-methenyltetrahydrofolate to 10-formyltetrahydrofolate.
  Evidence for the pathway: by sequence model
Member: Serine hydroxymethyltransferase, gene glyA (HNE_2060), UniProt Q0C0I5, EC 2.1.2.1
  (6R)-5,10-methylene-5,6,7,8-tetrahydrofolate + glycine + H2O = (6S)-5,6,7,8-tetrahydrofolate + L-serine [RHEA:15481]
  Cofactors: pyridoxal 5'-phosphate
  Location: Cytoplasm
  Evidence for the pathway: by sequence model

Pathway: tetrahydrofolate interconversion (one-carbon metabolism) in Hyphomonas neptunium (strain ATCC 15444).
